glycine lipid biosynthesis

Organisms with evidence: Phocaeicola vulgatus
Source: MetaCyc
The source copy stores no step order; order and directions below are inferred from shared metabolites.

Reactions in order:
1. a (3R)-3-hydroxyhexadecanoyl-[acp] + glycine => commendamide + a soluble [acyl-carrier protein] + H+ (EC 2.3.1.-; RXN-19519)
   enzyme: glycine N-3-hydroxypalmitoyltransferase [Bacteroides vulgatus], encoded by glsB (BVU_1407)
2. a palmitoyl-[acp] + commendamide => N-[(3-palmitoyloxy)-palmitoyl]glycine + a soluble [acyl-carrier protein] (EC 2.3.1.-; RXN-20867)
   enzyme: lyso-glycine lipid O-acyltransferase [Bacteroides vulgatus], encoded by glsA (A6L0J5)

Genes (2): glsB, glsA

Identifier: PWY-8082
Synonyms: N-[(3-palmitoyloxy)-palmitoyl]glycine biosynthesis
Pathway class: Fatty Acid and Lipid Biosynthesis
Expected taxonomic range: Bacteria
